trans-3-Hydroxy-L-proline
KEGG compound C05147
Also called: trans-L-3-Hydroxyproline

[Properties]
  Formula: C5H9NO3
  Exact mass: 131.0582
  Mol weight: 131.13

[Reactions]
  trans-3-Hydroxy-L-proline <=> 1-Pyrroline-2-carboxylate + H2O (R04374, EC 4.2.1.77)

[Pathways]
  Arginine and proline metabolism (map00330)
  Metabolic pathways (map01100)

[Cross-references]
  PubChem: 7565
  ChEBI: 16889
  PDB-CCD: HY3[PDBj]
  J-GLOBAL: J191.774I
